Sphingolipid metabolism in Oryza sativa subsp. japonica (Rice)

Class: Lipid metabolism

Member: Long chain base biosynthesis protein 2b, gene Os01g0928600, UniProt Q8RYL1, EC 2.3.1.50
  L-serine + hexadecanoyl-CoA + H(+) = 3-oxosphinganine + CO2 + CoA [RHEA:14761]
  Cofactors: pyridoxal 5'-phosphate
  Location: Endoplasmic reticulum membrane; Single-pass membrane protein
  Function: Serine palmitoyltransferase (SPT). The heterodimer formed with LCB1 constitutes the catalytic core (By similarity).
Member: Long chain base biosynthesis protein 2c, gene Os01g0928700, UniProt Q8RYL0, EC 2.3.1.50
  L-serine + hexadecanoyl-CoA + H(+) = 3-oxosphinganine + CO2 + CoA [RHEA:14761]
  Cofactors: pyridoxal 5'-phosphate
  Location: Endoplasmic reticulum membrane; Single-pass membrane protein
  Function: Serine palmitoyltransferase (SPT). The heterodimer formed with LCB1 constitutes the catalytic core (By similarity).
Member: Long chain base biosynthesis protein 2d, gene Os01g0928800, UniProt Q5JK39, EC 2.3.1.50
  L-serine + hexadecanoyl-CoA + H(+) = 3-oxosphinganine + CO2 + CoA [RHEA:14761]
  Cofactors: pyridoxal 5'-phosphate
  Location: Endoplasmic reticulum membrane; Single-pass membrane protein
Member: Long chain base biosynthesis protein 1b, gene Os02g0806900, UniProt Q6K8E7, EC 2.3.1.50
  L-serine + hexadecanoyl-CoA + H(+) = 3-oxosphinganine + CO2 + CoA [RHEA:14761]
  Cofactors: pyridoxal 5'-phosphate
  Location: Endoplasmic reticulum membrane; Single-pass membrane protein
Member: Long chain base biosynthesis protein 1a, gene Os03g0252800, UniProt Q10P01, EC 2.3.1.50
  L-serine + hexadecanoyl-CoA + H(+) = 3-oxosphinganine + CO2 + CoA [RHEA:14761]
  Cofactors: pyridoxal 5'-phosphate
  Location: Endoplasmic reticulum membrane; Single-pass membrane protein
  Function: Serine palmitoyltransferase (SPT). The heterodimer formed with LCB2 constitutes the catalytic core (By similarity).
Member: Long chain base biosynthesis protein 1c, gene Os10g0189600, UniProt Q7G4P2, EC 2.3.1.50
  L-serine + hexadecanoyl-CoA + H(+) = 3-oxosphinganine + CO2 + CoA [RHEA:14761]
  Cofactors: pyridoxal 5'-phosphate
  Location: Endoplasmic reticulum membrane; Single-pass membrane protein
  Function: Serine palmitoyltransferase (SPT). The heterodimer formed with LCB2 constitutes the catalytic core (By similarity).
Member: Long chain base biosynthesis protein 2a, gene Os11g0516000, UniProt Q2R3K3, EC 2.3.1.50
  L-serine + hexadecanoyl-CoA + H(+) = 3-oxosphinganine + CO2 + CoA [RHEA:14761]
  Cofactors: pyridoxal 5'-phosphate
  Location: Endoplasmic reticulum membrane; Single-pass membrane protein
Member: Sphingosine-1-phosphate lyase, gene SPL (Os01g0100900), UniProt Q52RG7, EC 4.1.2.27
  sphinganine 1-phosphate = hexadecanal + phosphoethanolamine [RHEA:18593]
  Cofactors: pyridoxal 5'-phosphate
  Location: Endoplasmic reticulum membrane; Single-pass type III membrane protein
  Function: Cleaves phosphorylated sphingoid bases (PSBs), such as sphingosine-1-phosphate, into fatty aldehydes and phosphoethanolamine. Elevates stress-induced ceramide production and apoptosis (By similarity).
